# Proteinase-activated receptors
Organism: Homo sapiens
Source: GPCRdb, subfamily

Members (4):
- F2R, F2RL1, F2RL2, F2RL3